Regulator: Noncanonical PRC1
Type: complex
Organism: Homo sapiens
Identifier: SIGNOR-C151
Members: SKP1, BCOR, RNF2, PCGF1

Targets:
- Noncanonical PRC1 (complex) down-regulates Adipogenesis (phenotype) (indirect). PMID 25533466
- Noncanonical PRC1 (complex) represses the expression of CDK1 by transcriptional regulation (indirect). PMID 25533466
- Noncanonical PRC1 (complex) represses the expression of PPARG by transcriptional regulation (indirect). PMID 25533466
- Noncanonical PRC1 (complex) represses the expression of UHRF1 by transcriptional regulation (indirect). PMID 25533466